MNXR171113: reaction in the MetaNetX namespace

Reaction: N-terminal glycyl-L-lysyl-L-glutamyl-[protein] (MNXM1091038) + 3 S-adenosyl-L-methionine (MNXM1363767) = N-terminal N,N,N-trimethyl-glycyl-L-lysyl-L-glutamyl-[protein] (MNXM1091041) + 3 S-adenosyl-L-homocysteine (MNXM1102167)
Not balanced or not checked.

The same reaction in each source database:
- Rhea 58440: N-terminal glycyl-L-lysyl-L-glutamyl-[protein] + 3 S-adenosyl-L-methionine = N-terminal N,N,N-trimethyl-glycyl-L-lysyl-L-glutamyl-[protein] + 3 S-adenosyl-L-homocysteine + 3 H(+)
